CGAS (Homo sapiens): relations recorded in Comparative Toxicogenomics Database
Gene-to-gene relations here were derived automatically, often by joining two papers through a shared chemical. They need not mean that one gene acts on the other.

CGAS has its expression controlled by NOG [PMID 27188386].
CGAS has its state changed by ABCC2 [PMID 31348918, 36435412]; SLCO1B1 [PMID 23564645, 36435412]; SLCO1B3 [PMID 17369605, 25456266, 26134461, 36435412]; TIMELESS [PMID 36435412].
CGAS is affected by 17beta-estradiol [PMID 31614463]; 2-palmitoylglycerol [PMID 37199045]; N(alpha)-methyl-L-tryptophan [PMID 31054353]; Resveratrol [PMID 23557933]; S-(1,2-dichlorovinyl)-L-cysteine [PMID 35811015]; Zinc deficiency [PMID 18593933]; aristolochic acid A [PMID 33212167]; benzo[a]pyrene [PMID 27901495, 32234424]; bisphenol A [PMID 29275510]; butanal [PMID 26079696]; cadmium atom [PMID 24376830]; cisplatin [PMID 27594783]; dorsomorphin [PMID 27188386]; entinostat [PMID 26272509, 27188386]; lipopolysaccharide [PMID 35811015]; methyl methanesulfonate [PMID 23649840]; methylisothiazolinone [PMID 31629900]; microcystin-LR [PMID 36435412]; naphthoquinone [PMID 23811387]; ribonucleotide; silicon dioxide [PMID 25895662]; zinc oxide [PMID 36368621].
CGAS is in a complex with PARP1.